Target: FOXJ2
Organism: Homo sapiens
Identifier: Q9P0K8
Protein name: Forkhead box protein J2

Regulation collected from pathway and interaction resources:
ATM (Serine-protein kinase ATM) acts on FOXJ2 [SPIKE; PMID 17525332]
ATR (Serine/threonine-protein kinase ATR) acts on FOXJ2 [SPIKE; PMID 18077418]
NEK6 (Serine/threonine-protein kinase Nek6) activates FOXJ2 [REACH, SIGNOR, Sparser; PMID 27899381]
E2F4 (Transcription factor E2F4) regulates transcription of FOXJ2 [HTRIdb; PMID 17531812]
FOXP3 (Forkhead box protein P3) regulates transcription of FOXJ2 [HTRIdb; PMID 20554955]
hsa-miR-197 targets the mRNA of FOXJ2 [miRTarBase; PMID 25451482]
Phosphorylation at Thr23 by NEK6 [REACH, SIGNOR, Sparser; PMID 27899381]
Phosphorylation at Ser254 by NEK6 [REACH, SIGNOR, Sparser; PMID 27899381]
Binding partners, no direction known: EGLN3 [HuRI, IntAct; PMID 25416956, 32296183]

Intercellular roles and location: intracellular